Lipid IV(A) biosynthesis in Parvibaculum lavamentivorans (strain DS-1 / DSM 13023 / NCIMB 13966)

Class: Glycolipid biosynthesis

Sub-pathway: lipid IV(A) from (3R)-3-hydroxytetradecanoyl-[acyl-carrier-protein] and UDP-N-acetyl-alpha-D-glucosamine
Step 6 of 6: Tetraacyldisaccharide 4'-kinase, gene lpxK (Plav_0624), UniProt A7HQR4, EC 2.7.1.130
  a lipid A disaccharide + ATP = a lipid IVA + ADP + H(+) [RHEA:67840]
  Function: Transfers the gamma-phosphate of ATP to the 4'-position of a tetraacyldisaccharide 1-phosphate intermediate (termed DS-1-P) to form tetraacyldisaccharide 1,4'-bis-phosphate (lipid IVA).
  Evidence for the pathway: by sequence model
